Pathway figure: The time of expression of a C-signal-dependent gene depends on its position within the C-signal transduction pathway and on its threshold C-signal specific activity (, )
Paper: act Operon Control of Developmental Gene Expression in Myxococcus xanthus. Thomas M. A. Gronewold, et al. J Bacteriol. 2002 Feb;184(4):1172-1179. PMC134796, F4

Caption: The time of expression of a C-signal-dependent gene depends on its position within the C-signal transduction pathway and on its threshold C-signal specific activity (, ). Two cells are shown signaling to each other; both have the same signal transduction circuit, but for clarity the circuit is shown only in the cell on the right.
